Organism: Homo sapiens
Source: OmniPath curated transcription factor targets

Targets, with the resources that list them (1):
- TAS1R3 (taste 1 receptor member 3): KEGG

Transcription factor: CYP17A1 (cytochrome P450 family 17 subfamily A member 1)
